Lipoprotein biosynthesis (signal peptide cleavage) in Chromobacterium violaceum (strain ATCC 12472 / DSM 30191 / JCM 1249 / CCUG 213 / NBRC 12614 / NCIMB 9131 / NCTC 9757 / MK)

Class: Protein modification

Member: Lipoprotein signal peptidase, gene lspA (CV_3568), UniProt Q7NS58, EC 3.4.23.36
  Release of signal peptides from bacterial membrane prolipoproteins. Hydrolyzes -Xaa-Yaa-Zaa-|-(S,diacylglyceryl)Cys-, in which Xaa is hydrophobic (preferably Leu), and Yaa (Ala or Ser) and Zaa (Gly or Ala) have small, neutral side chains.
  Location: Cell inner membrane; Multi-pass membrane protein
  Function: This protein specifically catalyzes the removal of signal peptides from prolipoproteins.
  Evidence for the pathway: by sequence model
